six6b (ZFIN:ZDB-GENE-050522-308)
GO-CAM causal activity model. Organism: Danio rerio.

Annotated activities:
- six6b acts causally upstream of or within camera-type eye development [PMID 24150847]
- six6b acts causally upstream of or within eye development [PMID 28073927]